MNXR198426: reaction in the MetaNetX namespace

Reaction: C-glucosyl-2-hydroxyflavanone = 6-C-glucosyl-2-hydroxynaringenin
Mass and charge balanced.
Compounds:
- C-glucosyl-2-hydroxyflavanone (MNXM1364794; seedM:cpd23517), C21H21O11, charge -1, SMILES O=C(C=C([O-])C1=CC=C(O)C=C1)C1=C(O)C=C(O)C([C@@H]2O[C@H](CO)[C@@H](O)[C@H](O)[C@H]2O)=C1O
- 6-C-glucosyl-2-hydroxynaringenin (MNXM818472; metacycM:CPD-20015), C21H21O11, charge -1, SMILES O=C1CC(O)(C2=CC=C(O)C=C2)OC2=C1C(O)=C([C@@H]1O[C@H](CO)[C@@H](O)[C@H](O)[C@H]1O)C([O-])=C2

The same reaction in each source database:
- ModelSEED rxn41342: C-glucosyl-2-hydroxyflavanone = 6-C-glucosyl-2-hydroxynaringenin
